Relations of Homo sapiens dihydrogenphosphate in HumanCyc, through Pathway Commons
The pairs below are inferred automatically from reactions and complexes. Any citations are for those, not for the pair itself.

dihydrogenphosphate is used to produce hydrogenphosphate; hydron.